# Guanine
KEGG compound C00242
Also called: 2-Amino-6-hydroxypurine

## Properties
  Formula: C5H5N5O
  Exact mass: 151.0494
  Mol weight: 151.13

## Reactions
  GMP + Diphosphate <=> Guanine + 5-Phospho-alpha-D-ribose 1-diphosphate (R01229, EC 2.4.2.22, 2.4.2.8)
  Guanine + H2O <=> Xanthine + Ammonia (R01676, EC 3.5.4.3)
  Guanosine + H2O <=> Guanine + D-Ribose (R01677, EC 3.2.2.1, 3.2.2.8)
  Deoxyguanosine + Orthophosphate <=> Guanine + 2-Deoxy-D-ribose 1-phosphate (R01969, EC 2.4.2.1, 2.4.2.4)
  Guanosine + Orthophosphate <=> Guanine + alpha-D-Ribose 1-phosphate (R02147, EC 2.4.2.1, 2.4.2.15)
  tRNA guanine + Queuine <=> tRNA queuine + Guanine (R03789, EC 2.4.2.64)
  tRNA guanine + 7-Aminomethyl-7-carbaguanine <=> tRNA 7-aminomethyl-7-carbaguanine + Guanine (R10209, EC 2.4.2.29)

## Pathways
  Purine metabolism (map00230)
  Metabolic pathways (map01100)
  Nucleotide metabolism (map01232)

## Modules
  Guanine ribonucleotide degradation, GMP => Urate (M00959)

## Networks
  Purine salvage pathway (nt06027)

## Classification
  Compounds with biological roles > Nucleic acids > Bases > Purines

## Cross-references
  CAS: 73-40-5
  PubChem: 3541
  ChEBI: 16235
  KNApSAcK: C00001501
  PDB-CCD: GUN[PDBj]
  NIKKAJI: J9.344K
